# TAS2R40
Organism: Homo sapiens
Protein name: Taste receptor type 2 member 40

Ligands in cell-cell communication lists:
- (-)-alpha-Narcotine: listed by MetaLinksDB; metabolite binding; score 900
- (±)-alpha-Narcotine: listed by MetaLinksDB; metabolite binding; score 900
- 2-Ethylpyrazine: listed by MetaLinksDB; metabolite binding; score 900
- AGT (Angiotensinogen): listed by NicheNet v1; predicted
- APLN (Apelin): listed by NicheNet v1; predicted
- Amygdalin: listed by MetaLinksDB; metabolite binding; score 900
- Arbutin: listed by MetaLinksDB; metabolite binding; score 900
- C5 (Complement C5): listed by NicheNet v1; predicted
- CCL19 (C-C motif chemokine 19): listed by NicheNet v1; predicted
- CCL20 (C-C motif chemokine 20): listed by NicheNet v1; predicted
- CCL21 (C-C motif chemokine 21): listed by NicheNet v1; predicted
- CCL25 (C-C motif chemokine 25): listed by NicheNet v1; predicted
- CCL27 (C-C motif chemokine 27): listed by NicheNet v1; predicted
- CCL28 (C-C motif chemokine 28): listed by NicheNet v1; predicted
- CCL5 (C-C motif chemokine 5): listed by NicheNet v1; predicted
- CORT (Cortistatin): listed by NicheNet v1; predicted
- CXCL10 (C-X-C motif chemokine 10): listed by NicheNet v1; predicted
- CXCL11 (C-X-C motif chemokine 11): listed by NicheNet v1; predicted
- CXCL12 (Stromal cell-derived factor 1): listed by NicheNet v1; predicted
- CXCL13 (C-X-C motif chemokine 13): listed by NicheNet v1; predicted
- CXCL16 (C-X-C motif chemokine 16): listed by NicheNet v1; predicted
- CXCL2 (C-X-C motif chemokine 2): listed by NicheNet v1; predicted
- CXCL3 (C-X-C motif chemokine 3): listed by NicheNet v1; predicted
- CXCL5 (C-X-C motif chemokine 5): listed by NicheNet v1; predicted
- CXCL6 (C-X-C motif chemokine 6): listed by NicheNet v1; predicted
- CXCL9 (C-X-C motif chemokine 9): listed by NicheNet v1; predicted
- Coumarin: listed by MetaLinksDB; metabolite binding; score 900
- GAL (Galanin peptides): listed by NicheNet v1; predicted
- INSL5 (Insulin-like peptide INSL5): listed by NicheNet v1; predicted
- Isohumulone A: listed by MetaLinksDB; metabolite binding; score 900
- NPY (Pro-neuropeptide Y): listed by NicheNet v1; predicted
- PDYN (Proenkephalin-B): listed by NicheNet v1; predicted
- PENK (Proenkephalin-A): listed by NicheNet v1; predicted
- PF4 (Platelet factor 4): listed by NicheNet v1; predicted
- PMCH (Pro-MCH): listed by NicheNet v1; predicted
- PNOC (Prepronociceptin): listed by NicheNet v1; predicted
- POMC (Pro-opiomelanocortin): listed by NicheNet v1; predicted
- PPBP (Platelet basic protein): listed by NicheNet v1; predicted
- PPY (Pancreatic polypeptide prohormone): listed by NicheNet v1; predicted
- PYY (Peptide YY): listed by NicheNet v1; predicted
- Quassin: listed by MetaLinksDB; metabolite binding; score 900
- RLN3 (Relaxin-3): listed by NicheNet v1; predicted
- SAA1 (Serum amyloid A-1 protein): listed by NicheNet v1; predicted
- SST (Somatostatin): listed by NicheNet v1; predicted